SLC39A12
Organism: Homo sapiens
Identifier: Q504Y0
Protein name: Zinc transporter ZIP12

Regulation collected from pathway and interaction resources:
1. E2F4 (Transcription factor E2F4) regulates transcription of SLC39A12 [HTRIdb; PMID 17531812]

Intercellular roles and location: cell surface, intracellular, receptor, transmembrane, transporter